Caption: A brief description of metabolic pathway and enantioselective metabolic difference of PZQ. The green color highlighted the metabolites mainly produced through the metabolism of (R)-PZQ, and the red color highlighted the metabolites mainly produced through the metabolism of (S)-PZQ.
Paper: Metabolic profiling of praziquantel enantiomers. Haina Wang, et al. Biochem Pharmacol. ;90(2):166-178. PMC4168258, F9
Pathway figure: A brief description of metabolic pathway and enantioselective metabolic difference of PZQ
